Ortholog: gonadotropin-releasing hormone
KEGG ortholog K05252
Symbol: GNRH

Pathways
  Neuroactive ligand-receptor interaction (map04080)
  Hormone signaling (map04081)
  map04900 (map04900)
  GnRH signaling pathway (map04912)
  GnRH secretion (map04929)

Diseases
  Hypogonadotropic hypogonadism (H00255)

Functional classification
  KEGG Orthology (KO) > Brite Hierarchies > Protein families: signaling and cellular processes > Cytokines and neuropeptides
  Cytokines and neuropeptides > Neuropeptides > GPCR binding

Genes in model organisms
  Homo sapiens (human): GNRH1, GNRH2
  Mus musculus (house mouse): Gnrh1
  Rattus norvegicus (rat): Gnrh1
  Danio rerio (zebrafish): gnrh2, gnrh3

References
  White RB et al. Second gene for gonadotropin-releasing hormone in humans. Proc Natl Acad Sci U S A 95:305-9 (1998) PMID:9419371
